A mathematical model
Converted automatically from a diagram. The converter did not recognize some arrows, so a reaction below may stand for an inhibition or another kind of link.

Compartments: Complex (size 1); default (size 1)

Species
- acrylsulfatase A [default]: symbol species_0; initial 0; Ensembl ENSG00000100299. Arylsulfatase A (or cerebroside-sulfatase)
- GM1-beta-galactosidase (GLB): [default]: symbol species_1; initial 0; EC 3.2.1.23
- GLB1 [default]: symbol species_2; initial 0; Ensembl ENSG00000170266. GM1-beta-galactosidase 1
- Sap-B [default]: symbol species_3; initial 0; UniProt P07602 PSAP. Sap-B is assumed to represent Saposin-B, which "stimulates the hydrolysis of galacto-cerebroside sulfate by arylsulfatase A (EC 3.1.6.8), GM1 gangliosides by beta-galactosidase (EC 3.2.1.23) and globotriaosylceramide by alpha-galactosidase A (EC 3.2.1.22). Saposin-B forms a solubilizing complex with the substrates of the sphingolipid hydrolases." Source: https://www.uniprot.org/uniprotkb/P07602/entry Alternative names: Cerebroside sulfate activator (CSAct) DispersinSphingolipid activator protein 1 (SAP-1) Sulfatide/GM1 activator
- Sap-C [default]: symbol species_4; initial 0; UniProt P07602 PSAP. Sap-C is assumed to represent Saposin-C, which " stimulates the hydrolysis of glucosylceramide by beta-glucosylceramidase (EC 3.2.1.45) and galactosylceramide by beta-galactosylceramidase (EC 3.2.1.46). Saposin-C apparently acts by combining with the enzyme and acidic lipid to form an activated complex, rather than by solubilizing the substrate." Source:[https://www.uniprot.org/uniprotkb/P07602/entry] "Saposin C is one of four homologous proteins derived from sequential cleavage of the saposin precursor protein, prosaposin." [PMID:22652185] Alternative names: A1 activatorCo-beta-glucosidaseGlu
- Sap-C [default]: symbol species_5; initial 0; UniProt P07602 PSAP. Sap-C is assumed to represent Saposin-C, which " stimulates the hydrolysis of glucosylceramide by beta-glucosylceramidase (EC 3.2.1.45) and galactosylceramide by beta-galactosylceramidase (EC 3.2.1.46). Saposin-C apparently acts by combining with the enzyme and acidic lipid to form an activated complex, rather than by solubilizing the substrate." Source:[https://www.uniprot.org/uniprotkb/P07602/entry] Alternative names: A1 activatorCo-beta-glucosidase Glucosylceramidase activator Sphingolipid activator protein 2 (SAP-2)
- HEXA [default]: symbol species_6; initial 0; UniProt P06865 HEXA. Hexosaminidase A; HEXA and the cofactor GM2 activator protein catalyze the degradation of the GM2 gangliosides
- Gaucher disease-like disorder
due to saposin C deficiency [default]: symbol species_7; initial 0; OMIM:610539. DISEASE
- eb8a9 [default]: symbol species_8; initial 0
- Sandhoff
GM2-gangliosidosis AB-variant
Tay-Sachs [default]: symbol species_9; initial 0
- ddadf [default]: symbol species_10; initial 0
- Sandhoff [default]: symbol species_11; initial 0; OMIM:268800. DISEASE
- Protein1
Protein2 [Complex]: symbol species_12; initial 0
- sialidase 2 [default]: symbol species_13; initial 0; UniProt Q9Y3R4 NEU2
- glucosylceramide-beta-glucosidase [default]: symbol species_14; initial 0; UniProt P04062 GBA1. Based on disorder (Goucher), this enzyme is assumed to be GBA)
- Globoside [default]: symbol species_15; initial 0; CHEBI:61360. AKA GalNAc -ß(1-3)Gal-Glc-Cer
- glucosylceramide [default]: symbol species_16; initial 0. AKA Glc-ß(1-1)-Cer
- Sap-A [default]: symbol species_17; initial 0; InterPro IPR003119
- Combined saposin deficiency [default]: symbol species_18; initial 0; OMIM:611721. DISEASE
- d5e1e [default]: symbol species_19; initial 0
- GM1-gangliosidosis [default]: symbol species_20; initial 0; OMIM:230500. DISEASE
- b9001 [default]: symbol species_21; initial 0
- SCARB2 [default]: symbol species_22; initial 0; GeneID 950. AKA scavenger receptor class B, member 2/ lysosomal intergral membrane protein 2
- digalactosylceramide [default]: symbol species_23; initial 0; CHEBI:134506. AKA Gal-α(1-4)-Gal-Cer
- db6a9 [default]: symbol species_24; initial 0
- Niemann-Pick C2 [default]: symbol species_25; initial 0; OMIM:607625. DISEASE
- Sap-B [default]: symbol species_26; initial 0; InterPro IPR008139
- Krabbe disease-like disorder
due to saposin A deficiency [default]: symbol species_27; initial 0; OMIM:611722. DISEASE
- lactosylceramide [default]: symbol species_28; initial 0. AKA Gal-ß(1-4)-Glc-Cer
- Farber [default]: symbol species_29; initial 0; OMIM:228000. DISEASE
- beta-hexosaminidase A, B: [default]: symbol species_30; initial 0; EC 3.2.1.52
- Niemann-Pick B
Niemann-Pick A [default]: symbol species_31; initial 0
- Sialidosis [default]: symbol species_32; initial 0; OMIM:256540. AKA galactasialidosis
- f8336 [default]: symbol species_33; initial 0
- Sap-B [default]: symbol species_34; initial 0; UniProt P07602 PSAP. Sap-B is assumed to represent Saposin-B, which "stimulates the hydrolysis of galacto-cerebroside sulfate by arylsulfatase A (EC 3.1.6.8), GM1 gangliosides by beta-galactosidase (EC 3.2.1.23) and globotriaosylceramide by alpha-galactosidase A (EC 3.2.1.22). Saposin-B forms a solubilizing complex with the substrates of the sphingolipid hydrolases." Source: https://www.uniprot.org/uniprotkb/P07602/entry Alternative names: Cerebroside sulfate activator (CSAct) DispersinSphingolipid activator protein 1 (SAP-1) Sulfatide/GM1 activator
- sialidase 3 [default]: symbol species_35; initial 0; UniProt Q9UQ49 NEU3
- Globoside example 2 [default]: symbol species_36; initial 0; CHEBI:18259. N-acetyl-beta-D-galactosaminyl-(1->3)-alpha-D-galactosyl-(1->4)-beta-D-galactosyl-(1->4)-beta-D-glucosyl-(1->1')-N-acylsphing-4-enine
- GM2A  [default]: symbol species_37; initial 0; GeneID 2760. GM2-Activator
- Sap-B [default]: symbol species_38; initial 0; UniProt P07602 PSAP. Sap-B is assumed to represent Saposin-B, which "stimulates the hydrolysis of galacto-cerebroside sulfate by arylsulfatase A (EC 3.1.6.8), GM1 gangliosides by beta-galactosidase (EC 3.2.1.23) and globotriaosylceramide by alpha-galactosidase A (EC 3.2.1.22). Saposin-B forms a solubilizing complex with the substrates of the sphingolipid hydrolases." Source: https://www.uniprot.org/uniprotkb/P07602/entry Alternative names: Cerebroside sulfate activator (CSAct) DispersinSphingolipid activator protein 1 (SAP-1) Sulfatide/GM1 activator
- Fabry [default]: symbol species_39; initial 0; OMIM:301500. DISEASE
- Lysosomal acid lipase
deficiency [default]: symbol species_40; initial 0; OMIM:278000. AKA Wolman disease
- Sphingosine [default]: symbol species_41; initial 0
- HEXB [default]: symbol species_42; initial 0; UniProt P07686 HEXB
- Metachromatic leukodystrophy [default]: symbol species_43; initial 0. DISEASE
- f66fe [default]: symbol species_44; initial 0
- e1c1d [default]: symbol species_45; initial 0
- NPC1 [default]: symbol species_46; initial 0; GeneID 4864. AKA scavenger receptor class B, member 2/ lysosomal intergral membrane protein 2
- Sap-B [default]: symbol species_47; initial 0; UniProt P07602 PSAP. Sap-B is assumed to represent Saposin-B, which "stimulates the hydrolysis of galacto-cerebroside sulfate by arylsulfatase A (EC 3.1.6.8), GM1 gangliosides by beta-galactosidase (EC 3.2.1.23) and globotriaosylceramide by alpha-galactosidase A (EC 3.2.1.22). Saposin-B forms a solubilizing complex with the substrates of the sphingolipid hydrolases." Source: https://www.uniprot.org/uniprotkb/P07602/entry Alternative names: Cerebroside sulfate activator (CSAct) DispersinSphingolipid activator protein 1 (SAP-1) Sulfatide/GM1 activator
- beta-hexosaminidase A, B: [default]: symbol species_48; initial 0; EC 3.2.1.52
- GLB1 [default]: symbol species_49; initial 0; Ensembl ENSG00000170266. GM1-beta-galactosidase 1
- glucosylceramide-beta-glucosidase [default]: symbol species_50; initial 0; UniProt P54803 GALC. Based on disorder (Krabbe), this enzyme is assumed to be GALC)
- sialidase 4 [default]: symbol species_51; initial 0; UniProt Q8WWR8 NEU4
- digalactosylceramide alpha [default]: symbol species_52; initial 0; CHEBI:134506. alpha-D-galactosyl-(1->4)-beta-D-galactosyl-N-(pentacosanoyl)sphingosine
- LIPA [default]: symbol species_53; initial 0; Ensembl ENSG00000107798. AKA scavenger receptor class B, member 2/ lysosomal intergral membrane protein 2
- NPC2 [default]: symbol species_54; initial 0; GeneID 10577. AKA scavenger receptor class B, member 2/ lysosomal intergral membrane protein 2
- c50e5 [default]: symbol species_55; initial 0
- Action myoclonal renal 
failure syndrome [default]: symbol species_56; initial 0; OMIM:254900. DISEASE
- HEXA [default]: symbol species_57; initial 0; Ensembl ENSG00000213614
- sialidase [default]: symbol species_58; initial 0; InterPro IPR004124
- GLB1 [default]: symbol species_59; initial 0; Ensembl ENSG00000170266. GM1-beta-galactosidase 1
- GM2-activator [default]: symbol species_60; initial 0; GeneID 2760
- Niemann-Pick C1 [default]: symbol species_61; initial 0; OMIM:257220. DISEASE
- c63d4 [default]: symbol species_62; initial 0
- GM2 [default]: symbol species_63; initial 0; CHEBI:79218. ganglioside GM2 AKA GalNAc-ß(1-4)-Gal[NeuAc]-Glc-Cer
- Ceramide [default]: symbol species_64; initial 0; CHEBI:17761
- Globoside example 1 [default]: symbol species_65; initial 0; CHEBI:88167. N-acetyl-beta-D-galactosaminyl-(1->3)-alpha-D-galactosyl-(1->4)-beta-D-galactosyl-(1->4)-beta-D-glucosyl-(1->1')-ceramide
- globotriaosylceramide [default]: symbol species_66; initial 0; PubChem 66616222. also known as CD77, Gb3, and ceramide trihexoside AKA Gal-α(1-4)-Gal-Glc-Cer
- sialidase 1 [default]: symbol species_67; initial 0; UniProt Q99519 NEU1
- sphingomyelinase [default]: symbol species_68; initial 0; EC 3.1.4.12. Sphingomyelin phosphodiesterase (also known as neutral sphingomyelinase, sphingomyelinase, or SMase)
- f4529 [default]: symbol species_69; initial 0
- GM1-beta-galactosidase (GLB): [default]: symbol species_70; initial 0; EC 3.2.1.23
- HEXA [default]: symbol species_71; initial 0; Ensembl ENSG00000213614
- e507c [default]: symbol species_72; initial 0
- c2515 [default]: symbol species_73; initial 0
- ebdf2 [default]: symbol species_74; initial 0
- b16f4 [default]: symbol species_75; initial 0
- Sap-C [default]: symbol species_76; initial 0; UniProt P07602 PSAP. Sap-C is assumed to represent Saposin-C, which " stimulates the hydrolysis of glucosylceramide by beta-glucosylceramidase (EC 3.2.1.45) and galactosylceramide by beta-galactosylceramidase (EC 3.2.1.46). Saposin-C apparently acts by combining with the enzyme and acidic lipid to form an activated complex, rather than by solubilizing the substrate." Source:[https://www.uniprot.org/uniprotkb/P07602/entry] Alternative names: A1 activatorCo-beta-glucosidaseGlucosylceramidase activatorSphingolipid activator protein 2 (SAP-2)
- GalCer-beta-galactosidase [default]: symbol species_77; initial 0; EC 3.2.1.46. GALCERase
- Metachromic leukodystrophy-like disorder
due to saposin B deficiency [default]: symbol species_78; initial 0; OMIM:249900. DISEASE
- Gaucher [default]: symbol species_79; initial 0; OMIM:230800. DISEASE
- d7fea [default]: symbol species_80; initial 0
- Sap-B [default]: symbol species_81; initial 0; InterPro IPR008139. SaposinB
- GM1 [default]: symbol species_82; initial 0; CHEBI:18216. aka ganglioside GM1a, GM1a AKA Gal-ß(1-3)-GalNAc-Gal[NeuAc]-Glc-Cer
- HEXB [default]: symbol species_83; initial 0; UniProt P07686 HEXB
- GM3 [default]: symbol species_84; initial 0; CHEBI:79210. ganglioside GM3 AKA Α(2,3)NeuAc-Gal-ß(1-4)-Glc-Cer
- GM1-beta-galactosidease (GLB): [default]: symbol species_85; initial 0; EC 3.2.1.23
- HEXA [default]: symbol species_86; initial 0; Ensembl ENSG00000213614
- Krabbe [default]: symbol species_87; initial 0; OMIM:245200. Disease
- GM2-activator [default]: symbol species_88; initial 0; GeneID 2760
- GA2 [default]: symbol species_89; initial 0; CHEBI:27731. ganglioside GA2 AKA GalNAc-ß-(1-4)-Gal-Glc-Cer
- digalactosylceramide beta [default]: symbol species_90; initial 0; CHEBI:134507
- acid ceramidase [default]: symbol species_91; initial 0; EC 3.5.1.23. Acid ceramidase (N-acylsphingosine deacylase, ASAH1)
- Sphingomyelin [default]: symbol species_92; initial 0
- alpha-galactosidase A [default]: symbol species_93; initial 0; GeneID 2717
- galactosyl-ceramide [default]: symbol species_94; initial 0. Galactocerebroside AKA Gal-ß(1-1)-Cer
- PSAP [default]: symbol species_95; initial 0; GeneID 5660
- GA1 [default]: symbol species_96; initial 0; CHEBI:27938. ganglioside GA1 AKA Gal-ß(1-3)-GalNAc-Gal-Glc-Cer
- Sulfatide [default]: symbol species_97; initial 0. AKA O 3 S-3-Gal-Cer
- alpha-galactosidase A [default]: symbol species_98; initial 0; GeneID 2717

Reactions
1. b50e1 (biochemical reaction): GM2 [default] => GM3 [default] + Sandhoff
GM2-gangliosidosis AB-variant
Tay-Sachs [default]
   catalyst: db6a9 [default]
   rhea 47969, PMID 9694901, PMID 8123671
2. b7aec (biochemical reaction): GM1 [default] => GM2 [default] + GM1-gangliosidosis [default]
   catalysts: f8336 [default], f66fe [default]
   rhea 48282, PMID 9582303
3. f4a33 (biochemical reaction): galactosyl-ceramide [default] => Ceramide [default] + Krabbe [default]
   catalyst: e507c [default]
4. f9b47 (catalysis): PSAP [default] => Gaucher disease-like disorder
due to saposin C deficiency [default]
5. bc10b (biochemical reaction): lactosylceramide [default] => glucosylceramide [default]
   catalyst: ddadf [default]
6. bc663 (catalysis): NPC1 [default] => Niemann-Pick C1 [default]
7. c414e (biochemical reaction): GA2 [default] => lactosylceramide [default] + Sandhoff [default]
   catalyst: b9001 [default]
8. c1067 (biochemical reaction): glucosylceramide [default] => Ceramide [default] + Gaucher [default]
   catalyst: d7fea [default]
9. f34d7 (catalysis): PSAP [default] => Combined saposin deficiency [default]
10. fc974 (catalysis): PSAP [default] => Metachromic leukodystrophy-like disorder
due to saposin B deficiency [default]
11. a6a0f (catalysis): NPC2 [default] => Niemann-Pick C2 [default]
12. aeb31 (biochemical reaction): globotriaosylceramide [default] => lactosylceramide [default] + Fabry [default]
   catalyst: f4529 [default]
13. f3ad4 (catalysis): PSAP [default] => Krabbe disease-like disorder
due to saposin A deficiency [default]
14. f40c6 (biochemical reaction): GM3 [default] => lactosylceramide [default] + Sialidosis [default]
   catalyst: b16f4 [default]
15. af9de (biochemical reaction): Sulfatide [default] => galactosyl-ceramide [default] + Metachromatic leukodystrophy [default]
   catalyst: ebdf2 [default]
16. c4f48 (catalysis): LIPA [default] => Lysosomal acid lipase
deficiency [default]
17. e5db2 (biochemical reaction): GA1 [default] => GA2 [default] + GM1-gangliosidosis [default]
   catalyst: c50e5 [default]
18. c3255 (biochemical reaction): Ceramide [default] => Sphingosine [default] + Farber [default]
   catalyst: d5e1e [default]
19. ef484 (biochemical reaction): Sphingomyelin [default] => Ceramide [default] + Niemann-Pick B
Niemann-Pick A [default]
   catalyst: sphingomyelinase [default]
20. e566f (biochemical reaction): c2515 [default] => globotriaosylceramide [default] + Sandhoff [default]
   catalyst: eb8a9 [default]
21. ee0ed (biochemical reaction): c63d4 [default] => galactosyl-ceramide [default] + Fabry [default]
   catalyst: e1c1d [default]
22. ff19c (catalysis): SCARB2 [default] => Action myoclonal renal 
failure syndrome [default]

This is WP4153 (SBML model, repository BiGCAT-UM/imd-pathway-curation).

Publication: PMID 12011101, PMID 19014978, PMID 16854371

The degradation of SphingoLipids (SLs) occurs through a series of specific hydrolases in the lysosome, after the compounds have been transported via the endosomal pathway. Disorders resulting from an enzyme defect are highlighted in pink. Hydrolase defects result in accumulation and lysosomal storage of substrates, leading to cell pathology. This pathway was inspired by Edition 5, Chapter 60 of the book of Blau (ISBN 9783030677268); Ed.4 Ch.25
Proteins on this pathway have targeted assays available via the [https://assays.cancer.gov/available_assays?wp_id=WP4153 CPTAC Assay Portal] New Pathway on Sphingolipids. Test pathway to include dieases in pathways, in order to deduce biomarkers.
[-:-] Unknown node in line: BiopaxRef [-:-] Unknown node in line: BiopaxRef [ARROW:f68db] Invalid interaction type "ARROW" as an output from reaction. [ARROW:de120] Invalid interaction type "ARROW" as an output from reaction. [ARROW:d1311] Invalid interaction type "ARROW" as an output from reaction. [ARROW:cb5c0] Invalid interaction type "ARROW" as an output from reaction. [ARROW:d7353] Invalid interaction type "ARROW" as an output from reaction. [ARROW:a7c5c] Invalid interaction type "ARROW" as an output from reaction. [ARROW:dfc46] Invalid interaction type "ARROW" as an output from reaction. [ARROW:de954] Invalid interaction type "ARROW" as an output from reaction. [CONVERSION:c8f24] Invalid interaction type "CONVERSION" as an output from reaction. [ARROW:d13a3] Invalid interaction type "ARROW" as an output from reaction. [ARROW:fd06f] Invalid interaction type "ARROW" as an output from reaction. [ARROW:d8bca] Invalid interaction type "ARROW" as an output from reaction. [ARROW:de49a] Invalid interaction type "ARROW" as an output from reaction. [BiopaxReference:bd5] Publication type is not supported. [Label:d561f] Label cannot be part of reaction. Tranforming to Unknown [Label:f7b02] Label cannot be part of reaction. Tranforming to Unknown [Label:bbdc5] Label cannot be part of reaction. Tranforming to Unknown [Label:d7453] Label cannot be part of reaction. Tranforming to Unknown [Label:f25d7] Label cannot be part of reaction. Tranforming to Unknown [Label:d60a9] Label cannot be part of reaction. Tranforming to Unknown [Label:e069c] Label cannot be part of reaction. Tranforming to Unknown [Label:a2b8e] Label cannot be part of reaction. Tranforming to Unknown [Label:fb734] Label cannot be part of reaction. Tranforming to Unknown [Label:d27b9] Label cannot be part of reaction. Tranforming to Unknown [Label:f8ff4] Label cannot be part of reaction. Tranforming to Unknown [Label:fbf44] Label cannot be part of reaction. Tranforming to Unknown [Label:bded3] Label cannot be part of reaction. Tranforming to Unknown [Label:bf5dc] Label cannot be part of reaction. Tranforming to Unknown [Label:f6cbb] Label cannot be part of reaction. Tranforming to Unknown [Label:dc68c] Label cannot be part of reaction. Tranforming to Unknown [Label:f9586] Label cannot be part of reaction. Tranforming to Unknown [Label:a5a53] Label cannot be part of reaction. Tranforming to Unknown [Label:b5467] Label cannot be part of reaction. Tranforming to Unknown [BiopaxReference:eee] Publication type is not supported.